Therapeutic Mechanism and Key Alkaloids of Uncaria rhynchophylla in Alzheimer’s Disease From the Perspective of Pathophysiological Processes
Therapeutic Mechanism and Key Alkaloids of Uncaria rhynchophylla in Alzheimer’s Disease From the Perspective of Pathophysiological Processes. Peng Zeng, et al. Front Pharmacol. 2021;12:806984. PMC8715940, F5

Enrichment analysis of GO biological process of UR targets associated with Aβ, tau pathology and Alzheimer disease pathway. (A) Top 20 bubble chart of biological process (BP) of GO enrichment analysis. The X-axis represents the rich factor, bubble size represents the count of targets enriched in terms and the color represents the p value. (B,C) PPI network of UR targets involved in neuron death (GO:0070997) and learning or memory (GO:0007611). The darker the color, the higher the degree. The thickness of the edges represents the combined score.

Possible Homo sapiens genes, matched automatically to the figure's text: AXL, BAD, NCSTN, MME, PDPK1, PSEN1, CHRNB2, GRM5, CX3CR1, GRIN2B, JUN, MAP3K5, MTOR, INSR, CDK5R1, STAT3, PTGS2, CASP3, GSK3B, NTRK2, BACE1, PIK3CA
